SynGO synapse annotation of Mrtfa
GO-CAM causal activity model. Organism: Rattus norvegicus.
Rationale: Figure 5: shRNA knockdown of MKL1 (gene MRTFA) or MKL2 (gene MRTFB) in cultured cortical neurons resulted in a significant decrease in mushroom shaped dendritic spines (confocal imaging & morphology classification). The density of dendritic spines was not significantly affected. Figure 6: Double-knockout of MKL1 and MKL2 resulted in a more severe synapse maturation phenotype (stronger decrease in mushroom shaped synapses) and minor, but not statistically significant, reduction in spine density.. Experimental description: Results, Figure 3 legend: "Detection of endogenous MKL1 and MKL2 protein in subcellular fractions of rat brains." antibody: "Generation of antibodies against MKL1 or MKL2 was as follows. The C-terminal regions of mouse MKL1 (333 amino acid residues) and mouse MKL2 (333 amino acid residues) proteins were bacterially expressed as maltose-binding protein (MBP) fusion proteins and purified using amylose-resin (New England Biolabs, Ipswich, MA, USA). MBP-MKL1 or MBP-MKL2 fusion proteins were conjugated with Freund's adjuvant and subcutaneously injected into guinea pigs five times at 2-week intervals. After sera were incubated with MBP to eliminate immunoglobulins against MBP, specific antibodies were further affinity-purified using MBP-MKL1 or MBP-MKL2 fusion proteins coupled to CNBr-activated Sepharose 4B (GE Healthcare)." shRNA from ref PMID:20709749 ; "The myc-tagged mouse MKL2 construct (Myc-MKL2) was generated as follows. Plasmid mKIAA1243 (carrying the MKL2 gene), provided by the KAZUSA DNA Institute (Chiba, Japan), was used as a template for site-directed mutagenesis with primer pairs (sense: 5'-GCAGGCTGTCGAATGAGATCTCATCGATAGCTCCAAG-3'; antisense: 5'-CTTGGAGCTATCGATGAGATCTCATTCGACAGCCTGC-3') to create a BglII site upstream of the initiation codon." gene nomenclature: "pLKO.1-MKL1/2 shRNA was a gift from Ron Prywes (Addgene plasmid # 27161)31. pLKO.1-MKL1/2 shRNA shows 100% similarity to rat MKL2 and 95% similarity to rat MKL1." Nucleotide blast for the Addgene plasmid (CATGGAGCTGGTGGAGAAGAA) confirms the targeted genes are Mrtfa and Mrtfb.

Annotated activities:
1. activity of Mrtfa [PMID 29335431]
   part of: regulation of modification of postsynaptic structure (occurs in glutamatergic synapse (part of cerebral cortex)) [PMID 29335431]
2. activity of Mrtfa [PMID 29335431]
   part of: regulation of modification of postsynaptic structure (occurs in glutamatergic synapse (part of hippocampal formation)) [PMID 29335431]

Gene products: Mrtfa